MNXR154752: Transport of D-Arginine, Extracellular

Reaction: D-arginine (MNXM1552) [side 1] = D-arginine (MNXM1552) [side 2]
Mass and charge balanced. Transport between compartments.
Compounds:
- D-arginine (MNXM1552; chebi:32689), C6H15N4O2, charge 1, SMILES NC(=[NH2+])NCCC[C@@H]([NH3+])C(=O)[O-]

The same reaction in each source database:
- BiGG ARG_Dte (Transport of D-Arginine, Extracellular): D-Arginine [cytosol] = D-Arginine [extracellular]
- BiGG ARG_Dtx (Transport of D-Arginine, Peroxisome): D-Arginine [peroxisome] = D-Arginine [cytosol]
- BiGG DARGtex (D arginine transport via diffusion extracellular to periplasm): D-Arginine [periplasm] = D-Arginine [extracellular]
- BiGG EX_arg__D_e (Exchange of D-Arginine): D-Arginine [model boundary] = D-Arginine [extracellular]
- VMH ARG_Dte: D-arginine [extracellular] => D-arginine [cytosol]
- VMH ARG_Dtx: D-arginine [cytosol] => D-arginine [peroxisome]
